# rorca, RAR-related orphan receptor C a (Danio rerio)

Lipid-related gene in the LIPID MAPS Proteome Database (LMP012056). Gene ID 559245. UniProt A3R3K0.

Synonyms: rorc; rorg
Similarity: Belongs to the nuclear hormone receptor family.
Similarity: Contains nuclear receptor DNA-binding domain.
GO function: ligand-activated sequence-specific DNA binding RNA polymerase II transcription factor activity (IEA); sequence-specific DNA binding (IEA); steroid hormone receptor activity (IEA); zinc ion binding (IEA)
GO component: nucleus (IEA)
Domains: Nuclear hormone receptor, ligand-binding; Nuclear hormone receptor, ligand-binding, core; ROR_rcpt; Steroid hormone receptor; Zinc finger, NHR/GATA-type; Zinc finger, nuclear hormone receptor-type